(2E)-alpha-Cericerene
KEGG compound C22845
Also called: (1E,4R,7E,11E)-1,7,11-Trimethyl-4-[(2E)-6-methylhepta-2,5-dien-2-yl]cyclotetrdeca-1,7,11-triene

Properties
  Formula: C25H40
  Exact mass: 340.3130
  Mol weight: 340.58

Reactions
  all-trans-Pentaprenyl diphosphate <=> (2E)-alpha-Cericerene + Diphosphate (R13235, EC 4.2.3.219)

Cross-references
  PubChem: 497620198
